Integrated Proteomic Analysis of Human Cancer Cells and Plasma from Tumor Bearing Mice for Ovarian Cancer Biomarker Discovery
Integrated Proteomic Analysis of Human Cancer Cells and Plasma from Tumor Bearing Mice for Ovarian Cancer Biomarker Discovery. Sharon J. Pitteri, et al. PLoS One. 2009;4(11):e7916. PMC2775948, F2

Top two networks (A, B) assigned by Ingenuity Pathway Analysis for upregulated proteins in the mouse plasma that were also enriched in the cancer cell line data. Central nodes include TGFβ, PI3K, MMP-2, Ras, and MAPK. Proteins colored in red represent upregulated proteins and non-colored proteins are those assigned by Ingenuity databases as possible intermediate interactions as based on the Ingenuity database. Solid lines indicate direct relationships (two molecules make physical contact) and dotted lines indicate indirect relationships (does not require physical contact). The scores for A) and B) are 51 and 24 respectively.

Possible Homo sapiens genes, matched automatically to the figure's text: AR, FBLN1, LCN2, APOB, FSTL1, THBS1, LYZ, SIRPA, PTGES3, UNK, CST7, SCGB3A1, FBLN2, TGFB1, PROS1, PLAA, TYRO3, MARCO, MERTK, C3AR1, ENPP1, SLC12A7, NEU3, CTSB, FASN, GCNT1, GLRX2, IFI30, AIM2
Possible Mus musculus genes, matched automatically to the figure's text: Ar, Fbln1, Lcn2, Apob, Fstl1, Thbs1, Igfbp2, Igfbp4, Sirpa, Ptges3, Unk, Cst7, Scgb3a1, Fbln2, Tgfb1, Pros1, Plaa, Tyro3, Marco, Mertk, C3ar1, Enpp1, Slc12a7, ras, Neu3, Ctsb, Fasn, Gcnt1, Casp14, Glrx2, Ifi30, Aim2
